GTF2F2
Type: protein
Organism: Homo sapiens
Identifier: P13984
Protein name: General transcription factor IIF subunit 2

Targets:
GTF2F2 up-regulates the activity of GTF2F1 by binding. PMID 11278533
GTF2F2 up-regulates the activity of POLR2E by binding. PMID 11278533
GTF2F2 is a component of TFIIF (complex). PMID 18218714